Amine and polyamine metabolism in Burkholderia pseudomallei (strain 1710b)

Class: Amine and polyamine metabolism

Member: Acetylpolyamine amidohydrolase, gene aphA (BURPS1710b_1309), UniProt Q3JUN4, EC 3.5.1.-, 3.5.1.62
  N-acetylputrescine + H2O = putrescine + acetate [RHEA:23412]
  N-acetylcadaverine + H2O = cadaverine + acetate [RHEA:51892]
  Cofactors: Zn(2+)
  Function: Involved in polyamine metabolism. Catalyzes the deacetylation of various acetylated polyamines such as N-acetylputrescine and N-acetylcadaverine.
  Evidence for the pathway: by similarity
